Ganglioside GT2(d20:0)
======================

SwissLipids class SLM:000758616.
Synonyms: N-acetyl-beta-D-galactosaminyl-(1->4)-[N-acetyl-alpha-neuraminosyl-(2->8)-N-acetyl-alpha-neuraminosyl-(2->8)-N-acetyl-alpha-neuraminosyl-(2->3)]-beta-D-galactosyl-(1->4)-beta-D-glucosyl-(1<->1')-ceramide(d20:0)(3-)
Parent class: Ganglioside GT2
Formula: C74H123N5O42R
SMILES: [C@@H]1([C@@H]([C@H]([C@@H](O)[C@H](O1)CO)O)NC(C)=O)O[C@@H]2[C@H](O[C@]3(O[C@]([C@@H]([C@H](C3)O)NC(C)=O)([C@@H]([C@H](O[C@]4(O[C@]([C@@H]([C@H](C4)O)NC(C)=O)([C@@H]([C@@H](CO)O[C@]5(O[C@]([C@@H]([C@H](C5)O)NC(C)=O)([C@@H]([C@@H](CO)O)O)[H])C(=O)[O-])O)[H])C(=O)[O-])CO)O)[H])C(=O)[O-])[C@H]([C@H](O[C@@H]6[C@H](O[C@@H](OC[C@@H]([C@@H](CCCCCCCCCCCCCCCCC)O)NC(=O)*)[C@@H]([C@H]6O)O)CO)O[C@@H]2CO)O
ChEBI: CHEBI:141751
Lipid structures in the class: 85